FOLR3
Organism: Homo sapiens
Identifier: P41439
Protein name: Folate receptor gamma

Regulation collected from pathway and interaction resources:
1. AR (Androgen receptor) regulates transcription of FOLR3 [HTRIdb; PMID 20610535]
2. Small molecules without a cited paper, each acts on FOLR3: 135410875 [CancerDrugsDB]

Intercellular roles and location: cell surface, extracellular, intracellular, plasma membrane transmembrane, receptor, secreted